TIGD5
Organism: Homo sapiens
Identifier: Q53EQ6
Protein name: Tigger transposable element-derived protein 5

Regulation collected from pathway and interaction resources:
1. E2F4 (Transcription factor E2F4) regulates transcription of TIGD5 [HTRIdb; PMID 17531812]

Intercellular roles and location: intracellular